# growth arrest-specific protein 7
KEGG ortholog K18618
Symbol: GAS7

Functional classification
  KEGG Orthology (KO) > Brite Hierarchies > Protein families: genetic information processing > Membrane trafficking
  KEGG Orthology (KO) > Brite Hierarchies > Protein families: signaling and cellular processes > Cytoskeleton proteins
  Membrane trafficking > Endocytosis > Bin/Amphiphysin/Rvs (BAR) family proteins > F-BAR proteins
  Cytoskeleton proteins > Eukaryotic cytoskeleton proteins > Actin filaments / Microfilaments > Actin-binding proteins > Cross-linking proteins

Genes in model organisms
  Homo sapiens (human): GAS7
  Mus musculus (house mouse): Gas7
  Rattus norvegicus (rat): Gas7
  Danio rerio (zebrafish): gas7b, gas7a

References
  She BR et al. Association of the growth-arrest-specific protein Gas7 with F-actin induces reorganization of microfilaments and promotes membrane outgrowth. Exp Cell Res 273:34-44 (2002) doi:10.1006/excr.2001.5435
